A biochemical reaction

## Equation
Delphinidin + UDP-glucose <=> Delphinidin 3-O-glucoside + UDP

## Compounds
* UDP (C00015, C9H14N2O12P2)
* UDP-glucose (C00029, C15H24N2O17P2)
* Delphinidin (C05908, C15H11O7)
* Delphinidin 3-O-glucoside (C12138, C21H21O12)

## Substrate-product pairs
* UDP / UDP-glucose (RC00005)
* Delphinidin / Delphinidin 3-O-glucoside (RC00171)

## Pathways
* Anthocyanin biosynthesis (map00942)
* Biosynthesis of secondary metabolites (map01110)

Name of this reaction: UDP-glucose:anthocyanidin 3-O-D-glucosyltransferase
KEGG reaction R06536

## Enzymes
* anthocyanidin 3-O-glucosyltransferase (EC 2.4.1.115)

## Orthologs
* anthocyanidin 3-O-glucosyltransferase (BZ1, K12930)

## Comment
* anthocyanidin 3-O-glucosyltransferase

## Cross-references
* RHEA: 61503
